hsa-miR-5692c
Homo sapiens, miRTarBase

Content: experimentally tested microRNA to target interactions; genes are those of the organism named

Weak evidence from HITS-CLIP, PMID 21572407 (9):
ADD2, BACH2, CNTNAP5, CXCL5, HHIP, MFAP5, NCK2, SIK3, SVIP

Weak evidence from HITS-CLIP, PMID 23313552 (5):
- EPDR1 (ependymin related 1)
- STX16 (syntaxin 16)
- SHOC2 (SHOC2 leucine rich repeat scaffold protein)
- RBMXL1 (RBMX like 1)
- LAMP3 (lysosome associated membrane protein 3)

Weak evidence from HITS-CLIP, PMID 23824327 (4):
- ARHGAP6 (Rho GTPase activating protein 6)
- LANCL3 (LanC like family member 3)
- PALS2 (protein associated with LIN7 2, MAGUK p55 family member)
- RAPGEFL1 (Rap guanine nucleotide exchange factor like 1)

Weak evidence from HITS-CLIP, PMID 27418678 (3):
ZNF587 B3GAT2 NRP2

Weak evidence from PAR-CLIP, HITS-CLIP, PMID 21572407 (1):
- RC3H1 (ring finger and CCCH-type domains 1)

Weak evidence from PAR-CLIP, PMID 20371350 (15):
- ACVR2B (activin A receptor type 2B)
- ADD3 (adducin 3)
- CCDC80 (coiled-coil domain containing 80)
- CRKL (CRK like proto-oncogene, adaptor protein)
- EXOC8 (exocyst complex component 8)
- FOXK1 (forkhead box K1)
- KCNC4 (potassium voltage-gated channel subfamily C member 4)
- LRRC58 (leucine rich repeat containing 58)
- MYLIP (myosin regulatory light chain interacting protein)
- NHS (NHS actin remodeling regulator)
- NR3C1 (nuclear receptor subfamily 3 group C member 1)
- PANK3 (pantothenate kinase 3)
- TMPPE (transmembrane protein with metallophosphoesterase domain)
- TRMT112 (tRNA methyltransferase activator subunit 11-2)
- YTHDF1 (YTH N6-methyladenosine RNA binding protein F1)

Weak evidence from PAR-CLIP, PMID 21572407 (62):
- PRR14L (proline rich 14 like)
- GNL3 (G protein nucleolar 3)
- GIMAP4 (GTPase, IMAP family member 4)
- PITX2 (paired like homeodomain 2)
- DSN1 (DSN1 component of MIS12 kinetochore complex)
- PRICKLE2 (prickle planar cell polarity protein 2)
- DDHD2 (DDHD domain containing 2)
- XKR9 (XK related 9)
- SYF2 (SYF2 pre-mRNA splicing factor)
- ANGPTL3 (angiopoietin like 3)
- DDX52 (DExD-box helicase 52)
- XKR4 (XK related 4)
- TACC1 (transforming acidic coiled-coil containing protein 1)
- C8orf33 (chromosome 8 open reading frame 33)
- VGLL2 (vestigial like family member 2)
- SNX5 (sorting nexin 5)
- UBR7 (ubiquitin protein ligase E3 component n-recognin 7)
- HSBP1 (heat shock factor binding protein 1)
- YOD1 (YOD1 deubiquitinase)
- ZCCHC9 (zinc finger CCHC-type containing 9)
- ZFP36L1 (ZFP36 like 1 zinc finger CCCH-type)
- LUZP2 (leucine zipper protein 2)
- HSPA13 (heat shock protein family A (Hsp70) member 13)
- PIGW (phosphatidylinositol glycan anchor biosynthesis class W)
- FKBP1A (FKBP prolyl isomerase 1A)
- WWTR1 (WW domain containing transcription regulator 1)
- ABHD18 (abhydrolase domain containing 18)
- LNPK (lunapark, ER junction formation factor)
- EPC2 (enhancer of polycomb 2)
- SDHD (succinate dehydrogenase complex subunit D)
- SPC25 (SPC25 component of NDC80 kinetochore complex)
- TFDP1 (transcription factor Dp-1)
- PDE12 (phosphodiesterase 12)
- CA8 (carbonic anhydrase 8 (inactive))
- UBE3A (ubiquitin protein ligase E3A)
- KLRC3 (killer cell lectin like receptor C3)
- ACSM2B (acyl-CoA synthetase medium chain family member 2B)
- LIN28B (lin-28 RNA binding posttranscriptional regulator B)
- TTC8 (tetratricopeptide repeat domain 8)
- BOLA3 (bolA family member 3)
- ZBTB44 (zinc finger and BTB domain containing 44)
- ZNF652 (zinc finger protein 652)
- OCRL (OCRL inositol polyphosphate-5-phosphatase)
- BTN3A3 (butyrophilin subfamily 3 member A3)
- KYAT3 (kynurenine aminotransferase 3)
- PMEPA1 (prostate transmembrane protein, androgen induced 1)
- ZNF516 (zinc finger protein 516)
- RAC1 (Rac family small GTPase 1)
- MXD1 (MAX dimerization protein 1)
- ZNF681 (zinc finger protein 681)
- CCND2 (cyclin D2)
- SLC35D4 (solute carrier family 35 member D4)
- RAP1A (RAP1A, member of RAS oncogene family)
- RAP1B (RAP1B, member of RAS oncogene family)
- SART3 (spliceosome associated factor 3, U4/U6 recycling protein)
- DUSP8 (dual specificity phosphatase 8)
- ZNF267 (zinc finger protein 267)
- ZNF383 (zinc finger protein 383)
- ZFP37 (ZFP37 zinc finger protein)
- PARP15 (poly(ADP-ribose) polymerase family member 15)
- LHFPL2 (LHFPL tetraspan subfamily member 2)
- HSPA4L (heat shock protein family A (Hsp70) member 4 like)

Weak evidence from PAR-CLIP, PMID 22012620 (14):
ETNK1, FBXO22, GTF2A1, MAPK7, MLLT3, PAK2, PARD6B, SHISA9, SLC9A4, TMTC1, UST, ZFC3H1, ZFP42, ZNF148

Weak evidence from PAR-CLIP, PMID 22100165 (6):
- ABCG2 (ATP binding cassette subfamily G member 2 (JR blood group))
- ACSL4 (acyl-CoA synthetase long chain family member 4)
- ATAD5 (ATPase family AAA domain containing 5)
- ENOX1 (ecto-NOX disulfide-thiol exchanger 1)
- TRPS1 (transcriptional repressor GATA binding 1)
- TYRP1 (tyrosinase related protein 1)

Weak evidence from PAR-CLIP, PMID 23446348 (32):
- ABCF1 (ATP binding cassette subfamily F member 1)
- ATXN1 (ataxin 1)
- CAMSAP2 (calmodulin regulated spectrin associated protein family member 2)
- CYP4F11 (cytochrome P450 family 4 subfamily F member 11)
- DDX55 (DEAD-box helicase 55)
- EMC7 (ER membrane protein complex subunit 7)
- FOCAD (focadhesin)
- FZD5 (frizzled class receptor 5)
- GSK3B (glycogen synthase kinase 3 beta)
- GSR (glutathione-disulfide reductase)
- H3C2 (H3 clustered histone 2)
- HOXA11 (homeobox A11)
- KLHL9 (kelch like family member 9)
- MYBPC1 (myosin binding protein C1)
- NPM3 (nucleophosmin/nucleoplasmin 3)
- PER1 (period circadian regulator 1)
- PHACTR2 (phosphatase and actin regulator 2)
- PITPNC1 (phosphatidylinositol transfer protein cytoplasmic 1)
- PRKCD (protein kinase C delta)
- RAB32 (RAB32, member RAS oncogene family)
- SCAF4 (SR-related CTD associated factor 4)
- SLC25A27 (solute carrier family 25 member 27)
- SP1 (Sp1 transcription factor)
- SYP (synaptophysin)
- TNFSF9 (TNF superfamily member 9)
- TRIM2 (tripartite motif containing 2)
- TRIM35 (tripartite motif containing 35)
- VEGFA (vascular endothelial growth factor A)
- ZBED3 (zinc finger BED-type containing 3)
- ZDHHC5 (zDHHC palmitoyltransferase 5)
- ZER1 (zyg-11 related cell cycle regulator)
- ZIC5 (Zic family zinc finger 5)

Weak evidence from PAR-CLIP, PMID 23592263 (12):
- BTBD3 (BTB domain containing 3)
- BTF3L4 (basic transcription factor 3 like 4)
- FXN (frataxin)
- LINC02872 (long independently transcribed non-coding RNA 2872)
- MIER3 (MIER family member 3)
- MSANTD3 (Myb/SANT DNA binding domain containing 3)
- NCOA3 (nuclear receptor coactivator 3)
- NFAT5 (nuclear factor of activated T cells 5)
- NUS1 (NUS1 dehydrodolichyl diphosphate synthase subunit)
- SLC38A1 (solute carrier family 38 member 1)
- SRSF1 (serine and arginine rich splicing factor 1)
- TAOK1 (TAO kinase 1)

Weak evidence from PAR-CLIP, PMID 24398324 (6):
- ABL2 (ABL proto-oncogene 2, non-receptor tyrosine kinase)
- AVPR1A (arginine vasopressin receptor 1A)
- CCND1 (cyclin D1)
- FZD6 (frizzled class receptor 6)
- SNRPB2 (small nuclear ribonucleoprotein polypeptide B2)
- TNRC6A (trinucleotide repeat containing adaptor 6A)

Weak evidence from PAR-CLIP, PMID 26701625 (4):
ULBP2, AFF1, NPLOC4, MLX

Weak evidence from PAR-CLIP, PMID 27292025 (1):
- TPR (translocated promoter region, nuclear basket protein)
